Curated chemical-gene interactions, Comparative Toxicogenomics Database (part 31 of 37)
Organism: Rattus norvegicus

- trichostatin A inhibits the reaction [the compound inhibits the reaction [[NGF protein results in increased neuron projection development] which results in increased dendritic branch]], in PC12 Cells (PMID 34838597)
- the compound results in increased dendritic cell proliferation, in Dendritic Cells, Spleen (PMID 29428349)
- the compound results in decreased dendritic spine, in Brain, Hippocampus, Dendritic Spines (PMID 38043803)
- icariin inhibits the reaction [the compound results in decreased dendritic spine], in Brain, Hippocampus, Dendritic Spines (PMID 38043803)
- the compound affects dendritic spine maintenance, in Prefrontal Cortex, Pyramidal Cells (PMID 38160929)
- 18alpha-glycyrrhetinic acid inhibits the reaction [[the compound results in increased detection of oxidative stress] which results in decreased abundance of Glutathione], in Liver (PMID 39722417)
- 18alpha-glycyrrhetinic acid inhibits the reaction [[the compound results in increased detection of oxidative stress] which results in decreased abundance of Glutathione], in Kidney (PMID 39722417)
- 18alpha-glycyrrhetinic acid inhibits the reaction [[the compound results in increased detection of oxidative stress] which results in decreased glutathione peroxidase activity], in Liver (PMID 39722417)
- 18alpha-glycyrrhetinic acid inhibits the reaction [[the compound results in increased detection of oxidative stress] which results in decreased superoxide dismutase activity], in Liver (PMID 39722417)
- 18alpha-glycyrrhetinic acid inhibits the reaction [[the compound results in increased detection of oxidative stress] which results in decreased superoxide dismutase activity], in Kidney (PMID 39722417)
- 18alpha-glycyrrhetinic acid inhibits the reaction [[the compound results in increased detection of oxidative stress] which results in increased abundance of Malondialdehyde], in Liver (PMID 39722417)
- 18alpha-glycyrrhetinic acid inhibits the reaction [[the compound results in increased detection of oxidative stress] which results in increased abundance of Malondialdehyde], in Kidney (PMID 39722417)
- Acetylcysteine inhibits the reaction [[the compound results in increased detection of oxidative stress] which results in increased abundance of Reactive Oxygen Species], in Insulin-Secreting Cells, Cell Line, Tumor (PMID 35461094)
- the compound analog results in increased detection of oxidative stress, in Uterus (PMID 33582552)
- the compound analog results in increased detection of oxidative stress, in Plasma (PMID 33582552)
- [the compound analog results in increased detection of oxidative stress] which results in decreased activity of CAT protein, in Uterus (PMID 33582552)
- [the compound analog results in increased detection of oxidative stress] which results in increased abundance of Malondialdehyde, in Uterus (PMID 33582552)
- [the compound analog results in increased detection of oxidative stress] which results in increased abundance of Malondialdehyde, in Plasma (PMID 33582552)
- [the compound analog results in increased detection of oxidative stress] which results in increased superoxide dismutase activity, in Uterus (PMID 33582552)
- [the compound co-treated with Streptozocin] results in increased detection of oxidative stress, in Testis (PMID 35187753)
- [[the compound co-treated with Streptozocin] results in increased detection of oxidative stress] which results in increased abundance of 8-Hydroxy-2'-Deoxyguanosine, in Testis (PMID 35187753)
- the compound promotes the reaction [[Streptozocin results in increased detection of oxidative stress] which results in increased abundance of Malondialdehyde], in Testis (PMID 35187753)
- the compound results in increased detection of oxidative stress, in Liver, Mitochondria (PMID 26450347)
- the compound results in increased detection of oxidative stress, in Lung (PMID 38027817)
- the compound results in increased detection of oxidative stress, in Liver (PMID 37570835, 39722417)
- the compound results in increased detection of oxidative stress, in Kidney (PMID 36206637, 39722417)
- the compound results in increased detection of oxidative stress, in Insulin-Secreting Cells, Cell Line, Tumor (PMID 35461094)
- the compound results in increased detection of oxidative stress, in Testis (PMID 37915476, 38513920)
- [the compound results in increased detection of oxidative stress] which results in decreased abundance of Glutathione, in Testis (PMID 38513920)
- [the compound results in increased detection of oxidative stress] which results in decreased abundance of Glutathione, in Liver (PMID 39722417)
- [the compound results in increased detection of oxidative stress] which results in decreased abundance of Glutathione, in Kidney (PMID 39722417)
- [the compound results in increased detection of oxidative stress] which results in decreased glutathione peroxidase activity, in Liver (PMID 39722417)
- [the compound results in increased detection of oxidative stress] which results in decreased glutathione peroxidase activity, in Kidney (PMID 39722417)
- [the compound results in increased detection of oxidative stress] which results in decreased superoxide dismutase activity, in Kidney (PMID 39722417)
- [the compound results in increased detection of oxidative stress] which results in decreased superoxide dismutase activity, in Liver (PMID 39722417)
- [the compound results in increased detection of oxidative stress] which results in increased abundance of 8-Hydroxy-2'-Deoxyguanosine, in Testis (PMID 35187753)
- [the compound results in increased detection of oxidative stress] which results in increased abundance of 8-Hydroxy-2'-Deoxyguanosine, in Kidney (PMID 36206637)
- [the compound results in increased detection of oxidative stress] which results in increased abundance of Malondialdehyde, in Lung (PMID 38027817)
- [the compound results in increased detection of oxidative stress] which results in increased abundance of Malondialdehyde, in Liver (PMID 37570835, 39722417)
- [the compound results in increased detection of oxidative stress] which results in increased abundance of Malondialdehyde, in Testis (PMID 37915476, 38513920)
- [the compound results in increased detection of oxidative stress] which results in increased abundance of Malondialdehyde, in Kidney (PMID 39722417)
- [the compound results in increased detection of oxidative stress] which results in increased abundance of Reactive Oxygen Species, in Insulin-Secreting Cells, Cell Line, Tumor (PMID 35461094)
- Captopril inhibits the reaction [[the compound results in increased detection of oxidative stress] which results in increased abundance of Malondialdehyde], in Lung (PMID 38027817)
- [Diethylhexyl Phthalate co-treated with Dibutyl Phthalate co-treated with the compound] affects detection of oxidative stress, in Kidney (PMID 34793900)
- [[Diethylhexyl Phthalate co-treated with Dibutyl Phthalate co-treated with the compound] affects detection of oxidative stress] which results in increased abundance of Malondialdehyde, in Kidney (PMID 34793900)
- [Diethylhexyl Phthalate co-treated with Dibutyl Phthalate co-treated with the compound] results in increased detection of oxidative stress, in Thymus Gland (PMID 34793900)
- [icatibant co-treated with Captopril] inhibits the reaction [[the compound results in increased detection of oxidative stress] which results in increased abundance of Malondialdehyde], in Lung (PMID 38027817)
- Losartan inhibits the reaction [[the compound results in increased detection of oxidative stress] which results in increased abundance of Malondialdehyde], in Lung (PMID 38027817)
- p-coumaric acid inhibits the reaction [[the compound results in increased detection of oxidative stress] which results in decreased abundance of Glutathione], in Testis (PMID 38513920)
- p-coumaric acid inhibits the reaction [[the compound results in increased detection of oxidative stress] which results in increased abundance of Malondialdehyde], in Testis (PMID 38513920)
- Resveratrol inhibits the reaction [[the compound analog results in increased detection of oxidative stress] which results in decreased activity of CAT protein], in Uterus (PMID 33582552)
- Resveratrol inhibits the reaction [[the compound results in increased detection of oxidative stress] which results in increased abundance of Malondialdehyde], in Liver (PMID 37570835)
- [[the compound co-treated with tributyltin] affects estrous cycle phase] which results in decreased diestrus (PMID 31129395)
- [the compound co-treated with tributyltin] results in decreased diestrus (PMID 31129395)
- [the compound results in increased positive regulation of peptidase activity] which results in increased dipeptidyl-peptidase activity, in Plasma (PMID 32428650)
- naringin inhibits the reaction [[the compound results in increased positive regulation of peptidase activity] which results in increased dipeptidyl-peptidase activity], in Plasma (PMID 32428650)
- naringin inhibits the reaction [[[NG-Nitroarginine Methyl Ester co-treated with the compound] results in increased positive regulation of peptidase activity] which results in increased dipeptidyl-peptidase activity], in Plasma (PMID 32428650)
- [[NG-Nitroarginine Methyl Ester co-treated with the compound co-treated with naringin] results in increased positive regulation of peptidase activity] which results in increased dipeptidyl-peptidase activity, in Plasma (PMID 32428650)
- [[NG-Nitroarginine Methyl Ester co-treated with the compound] results in increased positive regulation of peptidase activity] which results in increased dipeptidyl-peptidase activity, in Plasma (PMID 32428650)
- NG-Nitroarginine Methyl Ester promotes the reaction [[the compound results in increased positive regulation of peptidase activity] which results in increased dipeptidyl-peptidase activity], in Plasma (PMID 32428650)
- the compound affects DNA methylation, in Liver (PMID 25748669)
- the compound results in decreased DNA methylation, in Liver (PMID 23748860)
- the compound results in decreased DNA methylation, in Spermatocytes (PMID 23653003)
- the compound results in decreased DNA methylation, in Viscera, Adipose Tissue (PMID 35504408)
- the compound results in decreased DNA methylation on cytosine, in Kidney, Epithelial Cells, Cell Line (PMID 32636712)
- [the compound results in decreased DNA methylation on cytosine] which results in decreased abundance of 5-Methylcytosine, in Kidney, Epithelial Cells, Cell Line (PMID 32636712)
- the compound affects DNA methylation on cytosine within a CG sequence, in Prostate (PMID 27415467)
- the compound affects DNA methylation on cytosine within a CG sequence, in Viscera, Adipose Tissue (PMID 35504408)
- [the compound affects DNA methylation on cytosine within a CG sequence] which results in decreased methylation of LIPE gene, in Viscera, Adipose Tissue (PMID 35504408)
- [the compound affects DNA methylation on cytosine within a CG sequence] which results in decreased methylation of PNPLA2 gene, in Viscera, Adipose Tissue (PMID 35504408)
- the compound promotes the reaction [Dietary Fats results in increased DNA modification], in Kidney (PMID 31489946)
- the compound promotes the reaction [[Dietary Fats results in increased DNA modification] which results in increased abundance of 8-Hydroxy-2'-Deoxyguanosine], in Kidney (PMID 31489946)
- the compound results in increased DNA modification, in Granulosa Cells, Cells, Cultured (PMID 30194976)
- the compound results in increased DNA modification, in Kidney (PMID 31489946)
- [the compound results in increased DNA modification] which results in decreased mitochondrial genome maintenance, in Granulosa Cells, Cells, Cultured (PMID 30194976)
- [the compound results in increased DNA modification] which results in increased abundance of 8-Hydroxy-2'-Deoxyguanosine, in Kidney (PMID 31489946)
- Calcitriol inhibits the reaction [the compound results in increased DNA modification], in Granulosa Cells, Cells, Cultured (PMID 30194976)
- Calcitriol inhibits the reaction [[the compound results in increased DNA modification] which results in decreased mitochondrial genome maintenance], in Granulosa Cells, Cells, Cultured (PMID 30194976)
- Dietary Fats promotes the reaction [the compound results in increased DNA modification], in Kidney (PMID 31489946)
- Dietary Fats promotes the reaction [[the compound results in increased DNA modification] which results in increased abundance of 8-Hydroxy-2'-Deoxyguanosine], in Kidney (PMID 31489946)
- Resveratrol inhibits the reaction [the compound promotes the reaction [Dietary Fats results in increased DNA modification]], in Kidney (PMID 31489946)
- Resveratrol inhibits the reaction [the compound promotes the reaction [[Dietary Fats results in increased DNA modification] which results in increased abundance of 8-Hydroxy-2'-Deoxyguanosine]], in Kidney (PMID 31489946)
- Resveratrol inhibits the reaction [the compound results in increased DNA modification], in Kidney (PMID 31489946)
- Resveratrol inhibits the reaction [[the compound results in increased DNA modification] which results in increased abundance of 8-Hydroxy-2'-Deoxyguanosine], in Kidney (PMID 31489946)
- Resveratrol inhibits the reaction [Dietary Fats promotes the reaction [the compound results in increased DNA modification]], in Kidney (PMID 31489946)
- Resveratrol inhibits the reaction [Dietary Fats promotes the reaction [[the compound results in increased DNA modification] which results in increased abundance of 8-Hydroxy-2'-Deoxyguanosine]], in Kidney (PMID 31489946)
- astragaloside A affects the reaction [[the compound affects dopamine metabolic process] which results in decreased abundance of Dopamine], in Hippocampus (PMID 33666843)
- astragaloside A inhibits the reaction [[the compound affects dopamine metabolic process] which results in increased abundance of Dopamine], in Corpus Striatum (PMID 33666843)
- the compound affects dopamine metabolic process, in Prefrontal Cortex (PMID 33666843, 39617347)
- the compound affects dopamine metabolic process, in Hippocampus (PMID 33666843, 39617347)
- the compound affects dopamine metabolic process, in Corpus Striatum (PMID 33666843)
- [the compound affects dopamine metabolic process] which affects the abundance of Dopamine, in Brain (PMID 34505250)
- [the compound affects dopamine metabolic process] which results in decreased abundance of Dopamine, in Prefrontal Cortex (PMID 33666843, 39617347)
- [the compound affects dopamine metabolic process] which results in decreased abundance of Dopamine, in Hippocampus (PMID 33666843, 39617347)
- [the compound affects dopamine metabolic process] which results in increased abundance of Dopamine, in Corpus Striatum (PMID 33666843)
- Grape Seed Proanthocyanidins inhibits the reaction [[the compound affects dopamine metabolic process] which affects the abundance of Dopamine], in Brain (PMID 34505250)
- Saponins affects the reaction [[the compound affects dopamine metabolic process] which results in decreased abundance of Dopamine], in Prefrontal Cortex (PMID 33666843)
- Saponins inhibits the reaction [[the compound affects dopamine metabolic process] which results in decreased abundance of Dopamine], in Hippocampus (PMID 33666843)
- Saponins inhibits the reaction [[the compound affects dopamine metabolic process] which results in increased abundance of Dopamine], in Corpus Striatum (PMID 33666843)
- the compound affects drinking behavior (PMID 31979393)
- the compound affects the reaction [Sodium Chloride, Dietary deficiency affects drinking behavior] (PMID 35644309)
- [the compound co-treated with Fructose] affects drinking behavior (PMID 31661889)
- [Diethylhexyl Phthalate co-treated with the compound co-treated with Diethylhexyl Phthalate] affects drinking behavior (PMID 31979393)
- [the compound results in increased negative regulation of mitochondrial ATP synthesis coupled proton transport] which results in decreased energy derivation by oxidation of organic compounds, in Myoblasts, Skeletal, Cell Line, Transformed (PMID 31536778)
- the compound results in increased ERK1 and ERK2 cascade, in Dura Mater (PMID 24189132)
- [the compound co-treated with Diethylnitrosamine] results in decreased establishment of cell polarity, in Lung, Epithelial Cells (PMID 36608567)
- the compound affects estradiol secretion, in Serum (PMID 31697385)
- the compound affects estrogen biosynthetic process, in Serum (PMID 24305612)
- the compound results in decreased estrogen biosynthetic process (PMID 31063457)
- the compound results in increased estrogen biosynthetic process, in Plasma (PMID 29501275)
- the compound results in increased estrogen biosynthetic process, in Serum (PMID 24134786, 28697429, 28739533)
- the compound affects estrogen metabolic process, in Serum (PMID 32753632, 35429613)
- [the compound affects estrogen metabolic process] which results in increased abundance of Estradiol, in Serum (PMID 32753632, 35429613)
- the compound analog affects estrogen metabolic process, in Serum (PMID 33582552)
- [the compound analog affects estrogen metabolic process] which results in decreased abundance of Estradiol, in Serum (PMID 33582552)
- the compound affects estrous cycle (PMID 36136478)
- [the compound affects estrous cycle] which results in decreased metestrus (PMID 36136478)
- [the compound affects estrous cycle] which results in decreased proestrus (PMID 36136478)
- [the compound affects estrous cycle] which results in increased estrus (PMID 36136478)
- [the compound co-treated with tributyltin] affects estrous cycle phase (PMID 31129395)
- [[the compound co-treated with tributyltin] affects estrous cycle phase] which results in decreased proestrus (PMID 31129395)
- [[the compound co-treated with tributyltin] affects estrous cycle phase] which results in increased metestrus (PMID 31129395)
- the compound affects estrus, in Serum (PMID 29305326)
- [the compound affects estrus] which results in increased secretion of TSHB protein, in Serum (PMID 29305326)
- the compound affects exploration behavior (PMID 39617347)
- the compound results in decreased exploration behavior (PMID 32450286)
- [Diethylhexyl Phthalate co-treated with the compound] affects exploration behavior (PMID 38152552)
- the compound results in decreased fatty acid beta-oxidation, in Liver (PMID 34165232)
- the compound results in increased fatty acid biosynthetic process, in Liver (PMID 34165232)
- [the compound affects fatty acid homeostasis] which results in increased abundance of Fatty Acids, in Liver (PMID 33243495)
- the compound results in decreased fatty acid homeostasis, in Serum (PMID 32339907)
- [the compound results in decreased fatty acid homeostasis] which results in increased abundance of Fatty Acids, Nonesterified, in Serum (PMID 32339907)
- the compound affects fatty acid metabolic process, in Liver (PMID 24768697)
- the compound affects fatty acid metabolic process, in Serum (PMID 34165232, 35504408, 37570835)
- the compound affects fatty acid metabolic process, in Viscera, Adipose Tissue (PMID 35504408)
- the compound affects fatty acid metabolic process, in Testis (PMID 36835180)
- [the compound affects fatty acid metabolic process] which results in decreased abundance of adrenic acid, in Testis (PMID 36835180)
- [the compound affects fatty acid metabolic process] which results in decreased abundance of Arachidonic Acid, in Testis (PMID 36835180)
- [the compound affects fatty acid metabolic process] which results in decreased abundance of docosapentaenoic acid, in Testis (PMID 36835180)
- [the compound affects fatty acid metabolic process] which results in decreased abundance of Palmitic Acid, in Testis (PMID 36835180)
- [the compound affects fatty acid metabolic process] which results in decreased abundance of stearic acid, in Testis (PMID 36835180)
- [the compound affects fatty acid metabolic process] which results in increased abundance of Fatty Acids, in Serum (PMID 37570835)
- [the compound affects fatty acid metabolic process] which results in increased abundance of Fatty Acids, Nonesterified, in Serum (PMID 34165232, 35504408)
- [the compound affects fatty acid metabolic process] which results in increased abundance of Fatty Acids, Nonesterified, in Viscera, Adipose Tissue (PMID 35504408)
- [the compound affects fatty acid metabolic process] which results in increased abundance of Linoleic Acid, in Testis (PMID 36835180)
- [the compound affects fatty acid metabolic process] which results in increased abundance of Oleic Acid, in Testis (PMID 36835180)
- [the compound affects fatty acid metabolic process] which results in increased abundance of palmitoleic acid, in Testis (PMID 36835180)
- the compound promotes the reaction [[NG-Nitroarginine Methyl Ester affects fatty acid metabolic process] which results in increased abundance of Fatty Acids, Nonesterified], in Kidney (PMID 37718616)
- lithospermate B inhibits the reaction [[the compound affects fatty acid metabolic process] which results in increased abundance of Fatty Acids, Nonesterified], in Serum (PMID 34165232)
- Resveratrol inhibits the reaction [[the compound affects fatty acid metabolic process] which results in increased abundance of Fatty Acids], in Serum (PMID 37570835)
- the compound affects feeding behavior (PMID 31979393)
- [Diethylhexyl Phthalate co-treated with the compound co-treated with Diethylhexyl Phthalate] affects feeding behavior (PMID 31979393)
- the compound results in decreased filamentous actin, in Kidney (PMID 36206637)
- the compound affects gamma-aminobutyric acid metabolic process, in Prefrontal Cortex (PMID 39617347)
- the compound affects gamma-aminobutyric acid metabolic process, in Hippocampus (PMID 39617347)
- [the compound affects gamma-aminobutyric acid metabolic process] which results in decreased abundance of gamma-Aminobutyric Acid, in Prefrontal Cortex (PMID 39617347)
- [the compound affects gamma-aminobutyric acid metabolic process] which results in decreased abundance of gamma-Aminobutyric Acid, in Hippocampus (PMID 39617347)
- the compound affects gamma-aminobutyric acid signaling pathway, in Amygdala (PMID 23791455)
- Decitabine inhibits the reaction [the compound affects gamma-aminobutyric acid signaling pathway], in Amygdala (PMID 23791455)
- the compound results in increased gap junction-mediated intercellular transport, in Cumulus Cells, Cells, Cultured (PMID 28087314)
- the compound affects glandular epithelial cell differentiation, in Uterus, Exocrine Glands (PMID 26898831)
- the compound results in increased glial cell differentiation, in Neural Stem Cells, Cells, Cultured (PMID 25963729)
- the compound results in increased glial cell differentiation, in Hippocampus (PMID 25381574)
- [Curcumin co-treated with Lithium Chloride] inhibits the reaction [the compound results in increased glial cell differentiation], in Neural Stem Cells, Cells, Cultured (PMID 25963729)
- Curcumin inhibits the reaction [the compound results in increased glial cell differentiation], in Neural Stem Cells, Cells, Cultured (PMID 25963729)
- DKK1 protein inhibits the reaction [the compound results in increased glial cell differentiation], in Neural Stem Cells, Cells, Cultured (PMID 25963729)
- DKK1 protein promotes the reaction [Curcumin inhibits the reaction [the compound results in increased glial cell differentiation]], in Neural Stem Cells, Cells, Cultured (PMID 25963729)
- Lithium Chloride inhibits the reaction [the compound results in increased glial cell differentiation], in Neural Stem Cells, Cells, Cultured (PMID 25963729)
- the compound affects glucagon secretion, in Serum (PMID 34165232)
- [the compound affects glucagon secretion] which results in increased abundance of Glucagon, in Serum (PMID 34165232)
- lithospermate B inhibits the reaction [[the compound affects glucagon secretion] which results in increased abundance of Glucagon], in Serum (PMID 34165232)
- the compound results in decreased gluconeogenesis, in Sertoli Cells (PMID 25796683)
- the compound results in increased gluconeogenesis, in Serum (PMID 28689058)
- the compound results in increased gluconeogenesis, in Plasma (PMID 30997025)
- [boric acid results in increased abundance of Boron] inhibits the reaction [the compound results in increased gluconeogenesis], in Plasma (PMID 30997025)
- the compound affects glucose homeostasis, in Blood (PMID 24705360)
- the compound results in decreased glucose homeostasis, in Serum (PMID 28959593)
- the compound results in decreased glucose homeostasis, in Blood (PMID 30057697)
- [the compound results in decreased glucose homeostasis] which results in increased abundance of Blood Glucose, in Serum (PMID 28959593)
- [the compound results in decreased glucose homeostasis] which results in increased abundance of Blood Glucose, in Blood (PMID 30057697)
- the compound results in increased glucose import in response to insulin stimulus, in Myoblasts, Skeletal, Cell Line, Transformed (PMID 31536778)
- Fulvestrant inhibits the reaction [the compound results in increased glucose import in response to insulin stimulus], in Myoblasts, Skeletal, Cell Line, Transformed (PMID 31536778)
- the compound affects glucose metabolic process, in Serum (PMID 35504408)
- [the compound affects glucose metabolic process] which results in increased abundance of Glucose, in Serum (PMID 35504408)
- the compound affects glutamate metabolic process, in Prefrontal Cortex (PMID 34434659)
- the compound affects glutamate metabolic process, in Hippocampus (PMID 34434659)
- [the compound affects glutamate metabolic process] which results in increased abundance of Glutamic Acid, in Prefrontal Cortex (PMID 34434659)
- [the compound affects glutamate metabolic process] which results in increased abundance of Glutamic Acid, in Hippocampus (PMID 34434659)
- Saponins inhibits the reaction [[the compound affects glutamate metabolic process] which results in increased abundance of Glutamic Acid], in Prefrontal Cortex (PMID 34434659)
- Saponins inhibits the reaction [[the compound affects glutamate metabolic process] which results in increased abundance of Glutamic Acid], in Hippocampus (PMID 34434659)
- astragaloside A inhibits the reaction [the compound results in decreased glutaminase activity], in Hippocampus (PMID 34434659)
- astragaloside A inhibits the reaction [the compound results in decreased glutaminase activity], in Corpus Striatum (PMID 34434659)
- the compound results in decreased glutaminase activity, in Prefrontal Cortex (PMID 34434659)
- the compound results in decreased glutaminase activity, in Hippocampus (PMID 34434659)
- the compound results in decreased glutaminase activity, in Corpus Striatum (PMID 34434659)
- Saponins inhibits the reaction [the compound results in decreased glutaminase activity], in Corpus Striatum (PMID 34434659)
- astragaloside A inhibits the reaction [[the compound affects glutamine metabolic process] which results in decreased abundance of Glutamine], in Corpus Striatum (PMID 34434659)
- the compound affects glutamine metabolic process, in Prefrontal Cortex (PMID 34434659)
- the compound affects glutamine metabolic process, in Hippocampus (PMID 34434659)
- the compound affects glutamine metabolic process, in Corpus Striatum (PMID 34434659)
- [the compound affects glutamine metabolic process] which results in decreased abundance of Glutamine, in Prefrontal Cortex (PMID 34434659)
- [the compound affects glutamine metabolic process] which results in decreased abundance of Glutamine, in Hippocampus (PMID 34434659)
- [the compound affects glutamine metabolic process] which results in decreased abundance of Glutamine, in Corpus Striatum (PMID 34434659)
- Saponins inhibits the reaction [[the compound affects glutamine metabolic process] which results in decreased abundance of Glutamine], in Prefrontal Cortex (PMID 34434659)
- Saponins inhibits the reaction [[the compound affects glutamine metabolic process] which results in decreased abundance of Glutamine], in Hippocampus (PMID 34434659)
- Saponins inhibits the reaction [[the compound affects glutamine metabolic process] which results in decreased abundance of Glutamine], in Corpus Striatum (PMID 34434659)
- [the compound co-treated with Dietary Fats] results in increased glutathione biosynthetic process, in Serum (PMID 24472609)
- the compound promotes the reaction [Dietary Fats results in decreased glutathione biosynthetic process], in Liver (PMID 25112833)
- the compound promotes the reaction [Dietary Fats results in increased glutathione biosynthetic process], in Leydig Cells (PMID 24472609)
- the compound results in decreased glutathione biosynthetic process, in Pancreas, Cell Line, Transformed (PMID 25344109)
- the compound results in decreased glutathione biosynthetic process, in Testis, Mitochondria (PMID 22623521)
- the compound results in decreased glutathione biosynthetic process, in Liver, Mitochondria (PMID 26450347)
- the compound results in decreased glutathione biosynthetic process, in Cerebrum (PMID 25454643)
- the compound results in decreased glutathione biosynthetic process, in Serum (PMID 28689058)
- the compound results in decreased glutathione biosynthetic process, in Heart (PMID 30496632, 30997025)
- the compound results in decreased glutathione biosynthetic process, in Blood (PMID 30997025)
- the compound results in decreased glutathione biosynthetic process, in Lung (PMID 30997025)
- the compound results in decreased glutathione biosynthetic process, in Kidney (PMID 30997025)
- the compound results in decreased glutathione biosynthetic process, in Brain (PMID 30997025)
- the compound results in decreased glutathione biosynthetic process, in Testis (PMID 30526071, 30997025)
- the compound results in increased glutathione biosynthetic process, in Leydig Cells (PMID 24472609)

Compound: bisphenol A (MeSH C006780)
